hexose oxidase
Rhea reaction RHEA:59316

Enzyme classification: EC 1.1.3.5, hexose oxidase
Equation: D-cellobiose + O2 = D-cellobiono-1,5-lactone + H2O2
Left side:
- D-cellobiose [cellobiose]: CHEBI:17057; formula C12H22O11, charge 0; SMILES OC[C@H]1O[C@@H](O[C@H]2[C@H](O)[C@@H](O)C(O)O[C@@H]2CO)[C@H](O)[C@@H](O)[C@@H]1O
- O2 [dioxygen]: CHEBI:15379; formula O2, charge 0; SMILES O=O
Right side:
- D-cellobiono-1,5-lactone [cellobiono-1,5-lactone]: CHEBI:17863; formula C12H20O11, charge 0; SMILES O=C1O[C@H](CO)[C@@H](O[C@@H]2O[C@H](CO)[C@@H](O)[C@H](O)[C@H]2O)[C@H](O)[C@H]1O
- H2O2 [hydrogen peroxide]: CHEBI:16240; formula H2O2, charge 0; SMILES OO
Reaction SMILES (left to right): OC[C@H]1O[C@@H](O[C@H]2[C@H](O)[C@@H](O)C(O)O[C@@H]2CO)[C@H](O)[C@@H](O)[C@@H]1O.O=O>>O=C1O[C@H](CO)[C@@H](O[C@@H]2O[C@H](CO)[C@@H](O)[C@H](O)[C@H]2O)[C@H](O)[C@H]1O.[H]OO[H]
Status: approved, chemically balanced.
Gene Ontology function: GO:0047735 cellobiose dehydrogenase (acceptor) activity
Cross-references: KEGG R01442
Comment: Published in: Kulys, J., Tetianec, L. and Schneider, P. Specificity and kinetic parameters of recombinant Microdochium nivale carobhydrate oxidase. J. Mol. Catal. B (2001) 13: 95-101
Specific form of: D-cellobiose + A = D-cellobiono-1,5-lactone + AH2 (RHEA:23484)

Enzymes curated in Swiss-Prot (3 proteins, 3 organisms):
- Chondrus crispus (Carrageen Irish moss) (Polymorpha crispa): HOX, Hexose oxidase (P93762; experimental; PMID:9111074)
- Microdochium nivale (Pink snow mold) (Lanosa nivalis): MnCO, Carbohydrate oxidase (I1SB12; experimental; PMID:11179980)
- Sarocladium strictum (Black bundle disease fungus) (Acremonium strictum): gluO, Glucooligosaccharide oxidase (Q6PW77; experimental; PMID:16332885)

Literature: PMID:11179980
